MNXR170900: reaction in the MetaNetX namespace

Reaction: a 2'-deoxyguanosine in DNA (MNXM1090305) + glycolate (MNXM222) = an N(2)-(1-hydroxy-2-oxoethyl)-2'-deoxyguanosine in DNA (MNXM1090983) + H2O (WATER)
Not balanced or not checked.

The same reaction in each source database:
- Rhea 57296: an N(2)-(1-hydroxy-2-oxoethyl)-2'-deoxyguanosine in DNA + H2O = a 2'-deoxyguanosine in DNA + glycolate + H(+)
